Left side:
- UTP [UTP(4−)]: CHEBI:46398; formula C9H11N2O15P3, charge -4; SMILES O=c1ccn([C@@H]2O[C@H](COP(=O)([O-])OP(=O)([O-])OP(=O)([O-])[O-])[C@@H](O)[C@H]2O)c(=O)[nH]1
- NH4(+) [ammonium]: CHEBI:28938; formula H4N, charge 1; SMILES [NH4+]
- ATP [ATP(4−)]: CHEBI:30616; formula C10H12N5O13P3, charge -4; SMILES Nc1ncnc2c1ncn2[C@@H]1O[C@H](COP(=O)([O-])OP(=O)([O-])OP(=O)([O-])[O-])[C@@H](O)[C@H]1O
Right side:
- CTP [CTP(4−)]: CHEBI:37563; formula C9H12N3O14P3, charge -4; SMILES Nc1ccn([C@@H]2O[C@H](COP(=O)([O-])OP(=O)([O-])OP(=O)([O-])[O-])[C@@H](O)[C@H]2O)c(=O)n1
- ADP [ADP(3−)]: CHEBI:456216; formula C10H12N5O10P2, charge -3; SMILES Nc1ncnc2c1ncn2[C@@H]1O[C@H](COP(=O)([O-])OP(=O)([O-])[O-])[C@@H](O)[C@H]1O
- phosphate [hydrogenphosphate]: CHEBI:43474; formula HO4P, charge -2; SMILES O=P([O-])([O-])O
- 2 x H(+) [hydron]: CHEBI:15378; formula H, charge 1; SMILES [H+]
Reaction SMILES (left to right): O=C1C=CN([C@@H]2O[C@H](COP(=O)([O-])OP(=O)([O-])OP(=O)([O-])[O-])[C@@H](O)[C@H]2O)C(=O)N1.[H][N+]([H])([H])[H].NC1=NC=NC2=C1N=CN2[C@@H]1O[C@H](COP(=O)([O-])OP(=O)([O-])OP(=O)([O-])[O-])[C@@H](O)[C@H]1O>>NC1=NC(=O)N([C@@H]2O[C@H](COP(=O)([O-])OP(=O)([O-])OP(=O)([O-])[O-])[C@@H](O)[C@H]2O)C=C1.NC1=NC=NC2=C1N=CN2[C@@H]1O[C@H](COP(=O)([O-])OP(=O)([O-])[O-])[C@@H](O)[C@H]1O.O=P([O-])([O-])O.[H+].[H+]
Status: approved, chemically balanced.

Enzymes curated in Swiss-Prot (682 proteins, 678 organisms):
- Escherichia coli (strain K12): pyrG, CTP synthase (P0A7E5; experimental; PMID:11336655, PMID:8385490)
- Homo sapiens (Human): CTPS1, CTP synthase 1 (P17812; physiological direction left-to-right; experimental; PMID:16179339, PMID:24870241, PMID:28459447); CTPS2, CTP synthase 2 (Q9NRF8; physiological direction left-to-right; experimental; PMID:31873303)
- Lactococcus lactis subsp. cremoris (strain MG1363): pyrG, CTP synthase (O87761; experimental; PMID:11500486)
- Acaryochloris marina (strain MBIC 11017): pyrG, CTP synthase (B0CBC7; by sequence model)
- Acetivibrio thermocellus (strain ATCC 27405 / DSM 1237 / JCM 9322 / NBRC 103400 / NCIMB 10682 / NRRL B-4536 / VPI 7372) (Clostridium thermocellum): pyrG, CTP synthase (A3DGR3; by sequence model)
- Acidiphilium cryptum (strain JF-5): pyrG, CTP synthase (A5FXW7; by sequence model)
- Acidithiobacillus ferrooxidans (strain ATCC 23270 / DSM 14882 / CIP 104768 / NCIMB 8455) (Ferrobacillus ferrooxidans (strain ATCC 23270)): pyrG, CTP synthase (B7J6R2; by sequence model)
- Acidithiobacillus ferrooxidans (strain ATCC 53993 / BNL-5-31) (Leptospirillum ferrooxidans (ATCC 53993)): pyrG, CTP synthase (B5EPM5; by sequence model)
- Acidobacterium capsulatum (strain ATCC 51196 / DSM 11244 / BCRC 80197 / JCM 7670 / NBRC 15755 / NCIMB 13165 / 161): pyrG, CTP synthase (C1F1E7; by sequence model)
- Acidothermus cellulolyticus (strain ATCC 43068 / DSM 8971 / 11B): pyrG, CTP synthase (A0LUA5; by sequence model)
- Acidovorax ebreus (strain TPSY) (Diaphorobacter sp. (strain TPSY)): pyrG, CTP synthase (B9MEQ7; by sequence model)
- Acidovorax sp. (strain JS42): pyrG, CTP synthase (A1W4R3; by sequence model)
- Acinetobacter baumannii (strain AB0057): pyrG, CTP synthase (B7I920; by sequence model)
- Acinetobacter baumannii (strain AB307-0294): pyrG, CTP synthase (B7H225; by sequence model)
- Acinetobacter baumannii (strain ACICU): pyrG, CTP synthase (B2I2A7; by sequence model)
- Acinetobacter baumannii (strain ATCC 17978 / DSM 105126 / CIP 53.77 / LMG 1025 / NCDC KC755 / 5377): pyrG, CTP synthase (A3M5Y3; by sequence model)
- Acinetobacter baumannii (strain AYE): pyrG, CTP synthase (B0V675; by sequence model)
- Acinetobacter baumannii (strain SDF): pyrG, CTP synthase (B0VQI6; by sequence model)
- Acinetobacter baylyi (strain ATCC 33305 / BD413 / ADP1): pyrG, CTP synthase (Q6FAT7; by sequence model)
- Actinobacillus pleuropneumoniae serotype 3 (strain JL03): pyrG, CTP synthase (B0BS41; by sequence model)
- Actinobacillus pleuropneumoniae serotype 5b (strain L20): pyrG, CTP synthase (A3MYK8; by sequence model)
- Actinobacillus pleuropneumoniae serotype 7 (strain AP76): pyrG, CTP synthase (B3GZX8; by sequence model)
- Actinobacillus succinogenes (strain ATCC 55618 / DSM 22257 / CCUG 43843 / 130Z): pyrG, CTP synthase (A6VR01; by sequence model)
- Aeromonas hydrophila subsp. hydrophila (strain ATCC 7966 / DSM 30187 / BCRC 13018 / CCUG 14551 / JCM 1027 / KCTC 2358 / NCIMB 9240 / NCTC 8049): pyrG, CTP synthase (A0KGH2; by sequence model)
- Aeromonas salmonicida (strain A449): pyrG, CTP synthase (A4SRC2; by sequence model)
- Aeropyrum pernix (strain ATCC 700893 / DSM 11879 / JCM 9820 / NBRC 100138 / K1): pyrG, CTP synthase (Q9YBJ4; by sequence model)
- Agrobacterium fabrum (strain C58 / ATCC 33970) (Agrobacterium tumefaciens (strain C58)): pyrG, CTP synthase (Q8UEY5; by sequence model)
- Albidiferax ferrireducens (strain ATCC BAA-621 / DSM 15236 / T118) (Rhodoferax ferrireducens): pyrG, CTP synthase (Q21V39; by sequence model)
- Alcanivorax borkumensis (strain ATCC 700651 / DSM 11573 / NCIMB 13689 / SK2): pyrG, CTP synthase (Q0VQD8; by sequence model)
- Aliivibrio fischeri (strain ATCC 700601 / ES114) (Vibrio fischeri): pyrG, CTP synthase (Q5E325; by sequence model)
- Aliivibrio fischeri (strain MJ11) (Vibrio fischeri): pyrG, CTP synthase (B5FAG0; by sequence model)
- Aliivibrio salmonicida (strain LFI1238) (Vibrio salmonicida (strain LFI1238)): pyrG, CTP synthase (B6EKL9; by sequence model)
- Alkalilimnicola ehrlichii (strain ATCC BAA-1101 / DSM 17681 / MLHE-1): pyrG, CTP synthase (Q0A7K2; by sequence model)
- Alteromonas mediterranea (strain DSM 17117 / CIP 110805 / LMG 28347 / Deep ecotype): pyrG, CTP synthase (B4RVU4; by sequence model)
- Anaeromyxobacter dehalogenans (strain 2CP-C): pyrG, CTP synthase (Q2IH81; by sequence model)
- Anaeromyxobacter dehalogenans (strain ATCC BAA-258 / DSM 21875 / 2CP-1): pyrG, CTP synthase (B8JBN6; by sequence model)
- Anaeromyxobacter sp. (strain Fw109-5): pyrG, CTP synthase (A7HIF0; by sequence model)
- Anaeromyxobacter sp. (strain K): pyrG, CTP synthase (B4UIT6; by sequence model)
- Anaplasma marginale (strain Florida): pyrG, CTP synthase (B9KHF1; by sequence model)
- Anaplasma marginale (strain St. Maries): pyrG, CTP synthase (Q5PBX6; by sequence model)
- Anaplasma phagocytophilum (strain HZ): pyrG, CTP synthase (Q2GLS9; by sequence model)
- Aquifex aeolicus (strain VF5): pyrG, CTP synthase (O67353; by sequence model)
- Archaeoglobus fulgidus (strain ATCC 49558 / DSM 4304 / JCM 9628 / NBRC 100126 / VC-16): pyrG, CTP synthase (O29987; by sequence model)
- Aromatoleum aromaticum (strain DSM 19018 / LMG 30748 / EbN1) (Azoarcus sp. (strain EbN1)): pyrG, CTP synthase (Q5NZ71; by sequence model)
- Aster yellows witches'-broom phytoplasma (strain AYWB): pyrG, CTP synthase (Q2NK04; by sequence model)
- Azoarcus olearius: pyrG, CTP synthase (A1K7F8; by sequence model)
- Azospirillum brasilense: pyrG, CTP synthase (P28595; by sequence model)
- Azotobacter vinelandii (strain DJ / ATCC BAA-1303): pyrG, CTP synthase (C1DSS8; by sequence model)
- Bacillus anthracis: pyrG, CTP synthase (Q81JW1; by sequence model)
- Bacillus anthracis (strain A0248): pyrG, CTP synthase (C3P2A0; by sequence model)
- Bacillus anthracis (strain CDC 684 / NRRL 3495): pyrG, CTP synthase (C3LFL2; by sequence model)
- Bacillus cereus (strain 03BB102): pyrG, CTP synthase (C1F0R6; by sequence model)
- Bacillus cereus (strain AH187): pyrG, CTP synthase (B7HY98; by sequence model)
- Bacillus cereus (strain AH820): pyrG, CTP synthase (B7JHG1; by sequence model)
- Bacillus cereus (strain ATCC 10987 / NRS 248): pyrG, CTP synthase (Q72XB0; by sequence model)
- Bacillus cereus (strain ATCC 14579 / DSM 31 / CCUG 7414 / JCM 2152 / NBRC 15305 / NCIMB 9373 / NCTC 2599 / NRRL B-3711): pyrG, CTP synthase (Q814T2; by sequence model)
- Bacillus cereus (strain B4264): pyrG, CTP synthase (B7HFN6; by sequence model)
- Bacillus cereus (strain G9842): pyrG, CTP synthase (B7IQZ1; by sequence model)
- Bacillus cereus (strain Q1): pyrG, CTP synthase (B9IRX1; by sequence model)
- Bacillus cereus (strain ZK / E33L): pyrG, CTP synthase (Q630R0; by sequence model)
- Bacillus cytotoxicus (strain DSM 22905 / CIP 110041 / 391-98 / NVH 391-98): pyrG, CTP synthase (A7GV88; by sequence model)
- Bacillus licheniformis (strain ATCC 14580 / DSM 13 / JCM 2505 / CCUG 7422 / NBRC 12200 / NCIMB 9375 / NCTC 10341 / NRRL NRS-1264 / Gibson 46): pyrG, CTP synthase (Q65DT7; by sequence model)
- Bacillus mycoides (strain KBAB4) (Bacillus weihenstephanensis): pyrG, CTP synthase (A9VSD6; by sequence model)
- Bacillus pumilus (strain SAFR-032): pyrG, CTP synthase (A8FIE5; by sequence model)
- Bacillus subtilis (strain 168): pyrG, CTP synthase (P13242; by sequence model)
- Bacillus thuringiensis (strain Al Hakam): pyrG, CTP synthase (A0RLC3; by sequence model)
- Bacillus thuringiensis subsp. konkukian (strain 97-27): pyrG, CTP synthase (Q6HAU5; by sequence model)
- Bacillus velezensis (strain DSM 23117 / BGSC 10A6 / LMG 26770 / FZB42) (Bacillus amyloliquefaciens subsp. plantarum): pyrG, CTP synthase (A7Z9T4; by sequence model)
- Bacteroides fragilis (strain ATCC 25285 / DSM 2151 / CCUG 4856 / JCM 11019 / LMG 10263 / NCTC 9343 / Onslow / VPI 2553 / EN-2): pyrG, CTP synthase (Q5LC42; by sequence model)
- Bacteroides fragilis (strain YCH46): pyrG, CTP synthase (Q64T27; by sequence model)
- Bacteroides thetaiotaomicron (strain ATCC 29148 / DSM 2079 / JCM 5827 / CCUG 10774 / NCTC 10582 / VPI-5482 / E50): pyrG, CTP synthase (Q8AA75; by sequence model)
- Bartonella bacilliformis (strain ATCC 35685 / KC583 / Herrer 020/F12,63): pyrG, CTP synthase (A1US92; by sequence model)
- Bartonella henselae (strain ATCC 49882 / DSM 28221 / CCUG 30454 / Houston 1) (Rochalimaea henselae): pyrG, CTP synthase (Q6G410; by sequence model)
- Bartonella quintana (strain Toulouse) (Rochalimaea quintana): pyrG, CTP synthase (Q6G027; by sequence model)
- Bartonella tribocorum (strain DSM 28219 / CCUG 45778 / CIP 105476 / IBS 506): pyrG, CTP synthase (A9IS43; by sequence model)
- Baumannia cicadellinicola subsp. Homalodisca coagulata: pyrG, CTP synthase (Q1LTN7; by sequence model)
- Bdellovibrio bacteriovorus (strain ATCC 15356 / DSM 50701 / NCIMB 9529 / HD100): pyrG, CTP synthase (Q6MPP0; by sequence model)
- Beijerinckia indica subsp. indica (strain ATCC 9039 / DSM 1715 / NCIMB 8712): pyrG, CTP synthase (B2IKQ2; by sequence model)
- Bifidobacterium longum (strain NCC 2705): pyrG, CTP synthase (Q8G5X7; by sequence model)
- Blochmanniella floridana: pyrG, CTP synthase (Q7VQH4; by sequence model)
- Blochmanniella pennsylvanica (strain BPEN): pyrG, CTP synthase (Q493N6; by sequence model)
- Bordetella avium (strain 197N): pyrG, CTP synthase (Q2KZF8; by sequence model)
- Bordetella bronchiseptica (strain ATCC BAA-588 / NCTC 13252 / RB50) (Alcaligenes bronchisepticus): pyrG, CTP synthase (Q7WD72; by sequence model)
- Bordetella parapertussis (strain 12822 / ATCC BAA-587 / NCTC 13253): pyrG, CTP synthase (Q7W5N6; by sequence model)
- Bordetella pertussis (strain Tohama I / ATCC BAA-589 / NCTC 13251): pyrG, CTP synthase (Q7VW76; by sequence model)
- Bordetella petrii (strain ATCC BAA-461 / DSM 12804 / CCUG 43448 / CIP 107267 / Se-1111R): pyrG, CTP synthase (A9IIP5; by sequence model)
- Borrelia garinii subsp. bavariensis (strain ATCC BAA-2496 / DSM 23469 / PBi) (Borreliella bavariensis): pyrG, CTP synthase (Q660U9; by sequence model)
- Borreliella afzelii (strain PKo) (Borrelia afzelii): pyrG, CTP synthase (Q0SMT3; by sequence model)
- Borreliella burgdorferi (strain ATCC 35210 / DSM 4680 / CIP 102532 / B31) (Borrelia burgdorferi): pyrG, CTP synthase (O51522; by sequence model)
- Bos taurus (Bovine): CTPS2, CTP synthase 2 (Q1RMS2; physiological direction left-to-right; by similarity)
- Bradyrhizobium diazoefficiens (strain JCM 10833 / BCRC 13528 / IAM 13628 / NBRC 14792 / USDA 110): pyrG, CTP synthase (Q89KU5; by sequence model)
- Bradyrhizobium sp. (strain BTAi1 / ATCC BAA-1182): pyrG, CTP synthase (A5EK18; by sequence model)
- Bradyrhizobium sp. (strain ORS 278): pyrG, CTP synthase (A4YVC9; by sequence model)
- Brucella abortus (strain 2308): pyrG, CTP synthase (Q2YPU8; by sequence model)
- Brucella abortus (strain S19): pyrG, CTP synthase (B2S5Y5; by sequence model)
- Brucella abortus biovar 1 (strain 9-941): pyrG, CTP synthase (Q57D05; by sequence model)
- Brucella anthropi (strain ATCC 49188 / DSM 6882 / CCUG 24695 / JCM 21032 / LMG 3331 / NBRC 15819 / NCTC 12168 / Alc 37) (Ochrobactrum anthropi): pyrG, CTP synthase (A6X0L6; by sequence model)
- Brucella canis (strain ATCC 23365 / NCTC 10854 / RM-666): pyrG, CTP synthase (A9M5E7; by sequence model)
- Brucella melitensis biotype 1 (strain ATCC 23456 / CCUG 17765 / NCTC 10094 / 16M): pyrG, CTP synthase (Q8YHF2; by sequence model)
- Brucella melitensis biotype 2 (strain ATCC 23457): pyrG, CTP synthase (C0RJA5; by sequence model)
- Brucella ovis (strain ATCC 25840 / 63/290 / NCTC 10512): pyrG, CTP synthase (A5VQQ9; by sequence model)
- Brucella suis (strain ATCC 23445 / NCTC 10510): pyrG, CTP synthase (B0CGT4; by sequence model)
- Brucella suis biovar 1 (strain 1330): pyrG, CTP synthase (Q8G0G1; by sequence model)
- Buchnera aphidicola subsp. Acyrthosiphon pisum (strain 5A): pyrG, CTP synthase (B8D9J4; by sequence model)
- Buchnera aphidicola subsp. Acyrthosiphon pisum (strain APS) (Acyrthosiphon pisum symbiotic bacterium): pyrG, CTP synthase (P57491; by sequence model)
- Buchnera aphidicola subsp. Acyrthosiphon pisum (strain Tuc7): pyrG, CTP synthase (B8D7U6; by sequence model)
- Buchnera aphidicola subsp. Baizongia pistaciae (strain Bp): pyrG, CTP synthase (P59577; by sequence model)
- Buchnera aphidicola subsp. Schizaphis graminum (strain Sg): pyrG, CTP synthase (P59039; by sequence model)
- Burkholderia ambifaria (strain ATCC BAA-244 / DSM 16087 / CCUG 44356 / LMG 19182 / AMMD) (Burkholderia cepacia (strain AMMD)): pyrG, CTP synthase (Q0BDS1; by sequence model)
- Burkholderia ambifaria (strain MC40-6): pyrG, CTP synthase (B1YT11; by sequence model)
- Burkholderia cenocepacia (strain ATCC BAA-245 / DSM 16553 / LMG 16656 / NCTC 13227 / J2315 / CF5610) (Burkholderia cepacia (strain J2315)): pyrG, CTP synthase (B4EDA3; by sequence model)
- Burkholderia cenocepacia (strain HI2424): pyrG, CTP synthase (A0K8N3; by sequence model)
- Burkholderia lata (strain ATCC 17760 / DSM 23089 / LMG 22485 / NCIMB 9086 / R18194 / 383): pyrG, CTP synthase (Q39EV7; by sequence model)
- Burkholderia mallei (strain ATCC 23344): pyrG, CTP synthase (Q62J08; by sequence model)
- Burkholderia mallei (strain NCTC 10229): pyrG, CTP synthase (A2SAU5; by sequence model)
- Burkholderia mallei (strain NCTC 10247): pyrG, CTP synthase (A3ML79; by sequence model)
- Burkholderia mallei (strain SAVP1): pyrG, CTP synthase (A1V5K4; by sequence model)
- Burkholderia multivorans (strain ATCC 17616 / 249): pyrG, CTP synthase (A9AGW0; by sequence model)
- Burkholderia orbicola (strain AU 1054): pyrG, CTP synthase (Q1BHS2; by sequence model)
- Burkholderia orbicola (strain MC0-3): pyrG, CTP synthase (B1JUY8; by sequence model)
- Burkholderia pseudomallei (strain 1710b): pyrG, CTP synthase (Q3JQQ4; by sequence model)
- Burkholderia pseudomallei (strain K96243): pyrG, CTP synthase (Q63SP8; by sequence model)
- Burkholderia thailandensis (strain ATCC 700388 / DSM 13276 / CCUG 48851 / CIP 106301 / E264): pyrG, CTP synthase (Q2SXC7; by sequence model)
- Burkholderia vietnamiensis (strain G4 / LMG 22486) (Burkholderia cepacia (strain R1808)): pyrG, CTP synthase (A4JFY7; by sequence model)
- Caldanaerobacter subterraneus subsp. tengcongensis (strain DSM 15242 / JCM 11007 / NBRC 100824 / MB4) (Thermoanaerobacter tengcongensis): pyrG, CTP synthase (Q8R720; by sequence model)
- Caldivirga maquilingensis (strain ATCC 700844 / DSM 13496 / JCM 10307 / IC-167): pyrG, CTP synthase (A8MB89; by sequence model)
- Campylobacter jejuni (strain RM1221): pyrG, CTP synthase (Q5HXD1; by sequence model)
- Campylobacter jejuni subsp. doylei (strain ATCC BAA-1458 / RM4099 / 269.97): pyrG, CTP synthase (A7H1B7; by sequence model)
- Campylobacter jejuni subsp. jejuni serotype O:2 (strain ATCC 700819 / NCTC 11168): pyrG, CTP synthase (Q9PJ84; by sequence model)
- Campylobacter jejuni subsp. jejuni serotype O:23/36 (strain 81-176): pyrG, CTP synthase (A1VXA6; by sequence model)
- Campylobacter jejuni subsp. jejuni serotype O:6 (strain 81116 / NCTC 11828): pyrG, CTP synthase (A8FJJ0; by sequence model)
- Carboxydothermus hydrogenoformans (strain ATCC BAA-161 / DSM 6008 / Z-2901): pyrG, CTP synthase (Q3AFT7; by sequence model)
- Caulobacter sp. (strain K31): pyrG, CTP synthase (B0SYY1; by sequence model)
- Caulobacter vibrioides (strain ATCC 19089 / CIP 103742 / CB 15) (Caulobacter crescentus): pyrG, CTP synthase (Q9A7K3; by sequence model)
- Caulobacter vibrioides (strain NA1000 / CB15N) (Caulobacter crescentus): pyrG, CTP synthase (B8GW64; by sequence model)
- Cereibacter sphaeroides (strain ATCC 17023 / DSM 158 / JCM 6121 / CCUG 31486 / LMG 2827 / NBRC 12203 / NCIMB 8253 / ATH 2.4.1.) (Rhodobacter sphaeroides): pyrG, CTP synthase (Q3J0Z1; by sequence model)
- Cereibacter sphaeroides (strain ATCC 17025 / ATH 2.4.3) (Rhodobacter sphaeroides): pyrG, CTP synthase (A4WQW2; by sequence model)
- Cereibacter sphaeroides (strain ATCC 17029 / ATH 2.4.9) (Rhodobacter sphaeroides): pyrG, CTP synthase (A3PLA0; by sequence model)
- Cereibacter sphaeroides (strain KD131 / KCTC 12085) (Rhodobacter sphaeroides): pyrG, CTP synthase (B9KKB0; by sequence model)
- Chelativorans sp. (strain BNC1): pyrG, CTP synthase (Q11HU6; by sequence model)
- Chlamydia abortus (strain DSM 27085 / S26/3) (Chlamydophila abortus): pyrG, CTP synthase (Q5L5S1; by sequence model)
- Chlamydia caviae (strain ATCC VR-813 / DSM 19441 / 03DC25 / GPIC) (Chlamydophila caviae): pyrG, CTP synthase (Q822T2; by sequence model)
- Chlamydia felis (strain Fe/C-56) (Chlamydophila felis): pyrG, CTP synthase (Q254V9; by sequence model)
- Chlamydia muridarum (strain MoPn / Nigg): pyrG, CTP synthase (Q9PKL0; by sequence model)
- Chlamydia pneumoniae (Chlamydophila pneumoniae): pyrG, CTP synthase (Q9Z8U8; by sequence model)
- Chlamydia trachomatis serovar A (strain ATCC VR-571B / DSM 19440 / HAR-13): pyrG, CTP synthase (Q3KMH9; by sequence model)
- Chlamydia trachomatis serovar D (strain ATCC VR-885 / DSM 19411 / UW-3/Cx): pyrG, CTP synthase (Q59321; by sequence model)
- Chlamydia trachomatis serovar L2 (strain ATCC VR-902B / DSM 19102 / 434/Bu): pyrG, CTP synthase (B0B9T3; by sequence model)
- Chlamydia trachomatis serovar L2b (strain UCH-1/proctitis): pyrG, CTP synthase (B0BBG3; by sequence model)
- Chlorobaculum parvum (strain DSM 263 / NCIMB 8327) (Chlorobium vibrioforme subsp. thiosulfatophilum): pyrG, CTP synthase (B3QRL0; by sequence model)
- Chlorobaculum tepidum (strain ATCC 49652 / DSM 12025 / NBRC 103806 / TLS) (Chlorobium tepidum): pyrG, CTP synthase (P59040; by sequence model)
- Chlorobium chlorochromatii (strain CaD3): pyrG, CTP synthase (Q3ANY4; by sequence model)
- Chlorobium limicola (strain DSM 245 / NBRC 103803 / 6330): pyrG, CTP synthase (B3EE77; by sequence model)
- Chlorobium luteolum (strain DSM 273 / BCRC 81028 / 2530) (Pelodictyon luteolum): pyrG, CTP synthase (Q3B6P1; by sequence model)
- Chlorobium phaeobacteroides (strain BS1): pyrG, CTP synthase (B3EK39; by sequence model)
- Chlorobium phaeobacteroides (strain DSM 266 / SMG 266 / 2430): pyrG, CTP synthase (A1BJR8; by sequence model)
- Chlorobium phaeovibrioides (strain DSM 265 / 1930) (Prosthecochloris vibrioformis (strain DSM 265)): pyrG, CTP synthase (A4SCI7; by sequence model)
- Chloroflexus aggregans (strain MD-66 / DSM 9485): pyrG, CTP synthase (B8GAQ5; by sequence model)
- Chloroflexus aurantiacus (strain ATCC 29364 / DSM 637 / Y-400-fl): pyrG, CTP synthase (B9LB79; by sequence model)
- Chloroflexus aurantiacus (strain ATCC 29366 / DSM 635 / J-10-fl): pyrG, CTP synthase (A9WJ75; by sequence model)
- Chloroherpeton thalassium (strain ATCC 35110 / GB-78): pyrG, CTP synthase (B3QWC0; by sequence model)
- Christiangramia forsetii (strain DSM 17595 / CGMCC 1.15422 / KT0803) (Gramella forsetii): pyrG, CTP synthase (A0M3I8; by sequence model)
- Chromobacterium violaceum (strain ATCC 12472 / DSM 30191 / JCM 1249 / CCUG 213 / NBRC 12614 / NCIMB 9131 / NCTC 9757 / MK): pyrG, CTP synthase (Q7NSG9; by sequence model)
- Chromohalobacter israelensis (strain ATCC BAA-138 / DSM 3043 / CIP 106854 / NCIMB 13768 / 1H11) (Chromohalobacter salexigens): pyrG, CTP synthase (Q1QZX9; by sequence model)
- Citrobacter koseri (strain ATCC BAA-895 / CDC 4225-83 / SGSC4696): pyrG, CTP synthase (A8ANY8; by sequence model)
- Clostridium acetobutylicum (strain ATCC 824 / DSM 792 / JCM 1419 / IAM 19013 / LMG 5710 / NBRC 13948 / NRRL B-527 / VKM B-1787 / 2291 / W): pyrG, CTP synthase (Q97F61; by sequence model)
- Clostridium beijerinckii (strain ATCC 51743 / NCIMB 8052) (Clostridium acetobutylicum): pyrG, CTP synthase (A6LQF6; by sequence model)
- Clostridium kluyveri (strain ATCC 8527 / DSM 555 / NBRC 12016 / NCIMB 10680 / K1): pyrG, CTP synthase (A5N3K4; by sequence model)
- Clostridium perfringens (strain 13 / Type A): pyrG, CTP synthase (Q8XIB3; by sequence model)
- Clostridium perfringens (strain ATCC 13124 / DSM 756 / JCM 1290 / NCIMB 6125 / NCTC 8237 / Type A): pyrG, CTP synthase (Q0TNA4; by sequence model)
- Clostridium perfringens (strain SM101 / Type A): pyrG, CTP synthase (Q0SQX5; by sequence model)
- Colwellia psychrerythraea (strain 34H / ATCC BAA-681) (Vibrio psychroerythus): pyrG, CTP synthase (Q47WQ9; by sequence model)
- Coprothermobacter proteolyticus (strain ATCC 35245 / DSM 5265 / OCM 4 / BT): pyrG, CTP synthase (B5Y8A3; by sequence model)
- Corynebacterium efficiens (strain DSM 44549 / YS-314 / AJ 12310 / JCM 11189 / NBRC 100395): pyrG, CTP synthase (Q8FTL2; by sequence model)
- Corynebacterium glutamicum (strain ATCC 13032 / DSM 20300 / JCM 1318 / BCRC 11384 / CCUG 27702 / LMG 3730 / NBRC 12168 / NCIMB 10025 / NRRL B-2784 / 534): pyrG, CTP synthase (Q8NQL7; by sequence model)
- Corynebacterium glutamicum (strain R): pyrG, CTP synthase (A4QE10; by sequence model)
- Corynebacterium jeikeium (strain K411): pyrG, CTP synthase (Q4JVX2; by sequence model)
- Corynebacterium kroppenstedtii (strain DSM 44385 / JCM 11950 / CIP 105744 / CCUG 35717): pyrG, CTP synthase (C4LIF4; by sequence model)
- Coxiella burnetii (strain CbuG_Q212) (Coxiella burnetii (strain Q212)): pyrG, CTP synthase (B6J3W7; by sequence model)
- Coxiella burnetii (strain CbuK_Q154) (Coxiella burnetii (strain Q154)): pyrG, CTP synthase (B6J4W8; by sequence model)
- Coxiella burnetii (strain Dugway 5J108-111): pyrG, CTP synthase (A9KDH0; by sequence model)
- Coxiella burnetii (strain RSA 331 / Henzerling II): pyrG, CTP synthase (A9N9V5; by sequence model)
- Coxiella burnetii (strain RSA 493 / Nine Mile phase I): pyrG, CTP synthase (Q83B36; by sequence model)
- Cricetulus griseus (Chinese hamster) (Cricetulus barabensis griseus): CTPS1, CTP synthase 1 (P50547; physiological direction left-to-right; by similarity)
- Crocosphaera subtropica (strain ATCC 51142 / BH68) (Cyanothece sp. (strain ATCC 51142)): pyrG, CTP synthase (B1WV74; by sequence model)
- Cronobacter sakazakii (strain ATCC BAA-894) (Enterobacter sakazakii): pyrG, CTP synthase (A7MQY9; by sequence model)
- Cupriavidus metallidurans (strain ATCC 43123 / DSM 2839 / NBRC 102507 / CH34) (Ralstonia metallidurans): pyrG, CTP synthase (Q1LPI8; by sequence model)
- Cupriavidus necator (strain ATCC 17699 / DSM 428 / KCTC 22496 / NCIMB 10442 / H16 / Stanier 337) (Ralstonia eutropha): pyrG, CTP synthase (Q0KCE5; by sequence model)
- Cupriavidus pinatubonensis (strain JMP 134 / LMG 1197) (Cupriavidus necator (strain JMP 134)): pyrG, CTP synthase (Q473G7; by sequence model)
- Cupriavidus taiwanensis (strain DSM 17343 / BCRC 17206 / CCUG 44338 / CIP 107171 / LMG 19424 / R1) (Ralstonia taiwanensis (strain LMG 19424)): pyrG, CTP synthase (B3R496; by sequence model)
- Cutibacterium acnes (strain DSM 16379 / KPA171202) (Propionibacterium acnes): pyrG, CTP synthase (Q6A7X4; by sequence model)
- Cyanothece sp. (strain PCC 7425 / ATCC 29141): pyrG, CTP synthase (B8HNM9; by sequence model)
- Cytophaga hutchinsonii (strain ATCC 33406 / DSM 1761 / CIP 103989 / NBRC 15051 / NCIMB 9469 / D465): pyrG, CTP synthase (Q11S24; by sequence model)
- Danio rerio (Zebrafish) (Brachydanio rerio): ctps1, CTP synthase 1 (Q6PEI7; physiological direction left-to-right; by similarity)
- Dechloromonas aromatica (strain RCB): pyrG, CTP synthase (Q47DH9; by sequence model)
- Dehalococcoides mccartyi (strain ATCC BAA-2100 / JCM 16839 / KCTC 5957 / BAV1): pyrG, CTP synthase (A5FPS8; by sequence model)
- Dehalococcoides mccartyi (strain ATCC BAA-2266 / KCTC 15142 / 195) (Dehalococcoides ethenogenes (strain 195)): pyrG, CTP synthase (Q3Z6N1; by sequence model)
- Dehalococcoides mccartyi (strain CBDB1): pyrG, CTP synthase (Q3ZYU1; by sequence model)
- Deinococcus deserti (strain DSM 17065 / CIP 109153 / LMG 22923 / VCD115): pyrG, CTP synthase (C1CWM4; by sequence model)
- Deinococcus geothermalis (strain DSM 11300 / CIP 105573 / AG-3a): pyrG, CTP synthase (Q1J055; by sequence model)
- Deinococcus radiodurans (strain ATCC 13939 / DSM 20539 / JCM 16871 / CCUG 27074 / LMG 4051 / NBRC 15346 / NCIMB 9279 / VKM B-1422 / R1): pyrG, CTP synthase (Q9RU23; by sequence model)
- Delftia acidovorans (strain DSM 14801 / SPH-1): pyrG, CTP synthase (A9BN39; by sequence model)
- Desulfitobacterium hafniense (strain Y51): pyrG, CTP synthase (Q24MK9; by sequence model)
- Desulfotalea psychrophila (strain LSv54 / DSM 12343): pyrG, CTP synthase (Q6AQ78; by sequence model)
- Desulfovibrio desulfuricans (strain ATCC 27774 / DSM 6949 / MB): pyrG, CTP synthase (B8IZF5; by sequence model)
- Dichelobacter nodosus (strain VCS1703A): pyrG, CTP synthase (A5EW22; by sequence model)
- Dinoroseobacter shibae (strain DSM 16493 / NCIMB 14021 / DFL 12): pyrG, CTP synthase (A8LIN6; by sequence model)
- Ectopseudomonas mendocina (strain ymp) (Pseudomonas mendocina): pyrG, CTP synthase (A4XWS3; by sequence model)
- Edwardsiella ictaluri (strain 93-146): pyrG, CTP synthase (C5B8X3; by sequence model)
- Ehrlichia canis (strain Jake): pyrG, CTP synthase (Q3YSZ0; by sequence model)
- Ehrlichia chaffeensis (strain ATCC CRL-10679 / Arkansas): pyrG, CTP synthase (Q2GHT7; by sequence model)
- Ehrlichia ruminantium (strain Gardel): pyrG, CTP synthase (Q5FFC3; by sequence model)
- Ehrlichia ruminantium (strain Welgevonden): pyrG, CTP synthase (Q5HC60; by sequence model)
- Ehrlichia sennetsu (strain ATCC VR-367 / Miyayama) (Neorickettsia sennetsu): pyrG, CTP synthase (Q2GCQ2; by sequence model)
- Enterobacter sp. (strain 638): pyrG, CTP synthase (A4WDW8; by sequence model)
- Enterococcus faecalis (strain ATCC 700802 / V583): pyrG, CTP synthase (Q836G5; by sequence model)
- Erwinia tasmaniensis (strain DSM 17950 / CFBP 7177 / CIP 109463 / NCPPB 4357 / Et1/99): pyrG, CTP synthase (B2VFY9; by sequence model)
- Erythrobacter litoralis (strain HTCC2594): pyrG, CTP synthase (Q2NAA7; by sequence model)
- Escherichia coli (strain 55989 / EAEC): pyrG, CTP synthase (B7LEK0; by sequence model)

These participants make up RHEA:16597: UTP + NH4(+) + ATP = CTP + ADP + phosphate + 2 H(+)
Cross-references: EcoCyc RXN-14325; MetaCyc RXN-14325; KEGG R00571
Comment: RHEA:16597 part of RHEA:26426 (part 1 of 3)
